Acetylhistone (cpd11990) in ModelSEED biochemistry

formula C9H15N3O3R2, charge 0, mass 215.0; SMILES *NC(=O)[C@H](CCCCNC(C)=O)NC(*)=O

Synonyms: Acetylprotein; Histone N6-acetyl-L-lysine; Protein N6-acetyl-L-lysine

KEGG C01997, C20743

Formed in:
- Acetyl-CoA + Histone <=> CoA + Acetylhistone (rxn06410, EC 2.3.1.48)
- Acetyl-CoA + Histone-L-lysine <=> CoA + H+ + Acetylhistone (rxn11984, EC 2.3.1.48)
Consumed in:
- H2O + NAD + Acetylhistone <=> Nicotinamide + Histone-L-lysine + O-Acetyl-ADP-ribose (rxn40381)
- H2O + NAD + Acetylhistone <=> Nicotinamide + Protein lysine + O-Acetyl-ADP-ribose (rxn40382)